One subsystem of iYS1720, a genome-scale metabolic model of Salmonella pan-reactome: 10 reactions and 12 genes.

- D-Glucose 6-phosphate + NADP+ <=> 6-phospho-D-glucono-1,5-lactone + H+ + NADPH in the cytosol. Glucose 6-phosphate dehydrogenase (EC 1.1.1.363, 1.1.1.49), encoded by Zwf [STM1886].
- 6-phospho-D-glucono-1,5-lactone + H2O => 6-Phospho-D-gluconate + H+ in the cytosol. 6-phosphogluconolactonase (EC 3.1.1.31), encoded by YbhE [STM0785].
- 6-Phospho-D-gluconate + NADP+ => CO2 + NADPH + D-Ribulose 5-phosphate in the cytosol. Phosphogluconate dehydrogenase (EC 1.1.1.44, 1.1.1.351), encoded by Gnd [STM2081].
- D-Ribulose 5-phosphate <=> D-Xylulose 5-phosphate in the cytosol. Ribulose 5-phosphate 3-epimerase (EC 5.1.3.1), encoded by Rpe [STM3483] or None [STM4080] or None [STM1617].
- Alpha-D-Ribose 5-phosphate + D-Xylulose 5-phosphate <=> Glyceraldehyde 3-phosphate + Sedoheptulose 7-phosphate in the cytosol. Transketolase (EC 2.2.1.1), encoded by TktA [STM3076] or TktB [STM2474] or None [STM2341] or None [STM2340].
- Glyceraldehyde 3-phosphate + Sedoheptulose 7-phosphate <=> D-Erythrose 4-phosphate + D-Fructose 6-phosphate in the cytosol. Transaldolase (EC 2.2.1.2), encoded by TalA [STM2473] or TalB [STM0007].
- D-Erythrose 4-phosphate + D-Xylulose 5-phosphate <=> D-Fructose 6-phosphate + Glyceraldehyde 3-phosphate in the cytosol. Transketolase (EC 2.2.1.1), encoded by TktA [STM3076] or TktB [STM2474] or None [STM2341] or None [STM2340].
- Alpha-D-Ribose 5-phosphate <=> D-Ribulose 5-phosphate in the cytosol. Ribose-5-phosphate isomerase (EC 5.3.1.6), encoded by RpiA [STM3063] or None [STM1933].
- 6-Phospho-D-gluconate => 2-Dehydro-3-deoxy-D-gluconate 6-phosphate + H2O in the cytosol. 6-phosphogluconate dehydratase (EC 4.2.1.12), encoded by Edd [STM1885].
- 2-Dehydro-3-deoxy-D-gluconate 6-phosphate => Glyceraldehyde 3-phosphate + Pyruvate in the cytosol. 2-dehydro-3-deoxy-phosphogluconate aldolase (EC 4.1.2.14, 4.1.2.55), encoded by Eda [STM1884].

Subsystem: Pentose Phosphate Pathway